beta-galactooligosaccharide degradation  locus of Lactobacillus acidophilus (PUL0399)
============================================================

Experimentally studied polysaccharide utilization locus (dbCAN-PUL).
Substrate: beta-galactooligosaccharide
Direction: degradation 
Organism: Lactobacillus acidophilus
Genome: CP000033.3, 1437361-1453914
Loci: LBA1457-LBA1469
Evidence: microarray
PMID: 22006318
CAZyme families: GH2,GH42
Paper: Transcriptional and functional analysis of galactooligosaccharide uptake by lacS in Lactobacillus acidophilus. 22006318, Proc Natl Acad Sci U S A. 2011 Oct 25;108(43):17785-90. doi: 10.1073/pnas.1114152108. Epub 2011 Oct 17.

Probiotic microbes rely on their ability to survive in the gastrointestinal tract, adhere to mucosal surfaces, and metabolize available energy sources from dietary compounds, including prebiotics. Genome sequencing projects have proposed models for understanding prebiotic catabolism, but mechanisms remain to be elucidated for many prebiotic substrates. Although beta-galactooligosaccharides (GOS) are documented prebiotic compounds, little is known about their utilization by lactobacilli. This study aimed to identify genetic loci in Lactobacillus acidophilus NCFM responsible for the transport and catabolism of GOS. Whole-genome oligonucleotide microarrays were used to survey the differential global transcriptome during logarithmic growth of L. acidophilus NCFM using GOS or glucose as a sole source of carbohydrate. Within the 16.6-kbp gal-lac gene cluster, lacS, a galactoside-pentose-hexuronide permease-encoding gene, was up-regulated 5.1-fold in the presence of GOS. In addition, two beta-galactosidases, LacA and LacLM, and enzymes in the Leloir pathway were also encoded by genes within this locus and up-regulated by GOS stimulation. Generation of a lacS-deficient mutant enabled phenotypic confirmation of the functional LacS permease not only for the utilization of lactose and GOS but also lactitol, suggesting a prominent role of LacS in the metabolism of a broad range of prebiotic beta-galactosides, known to selectively modulate the beneficial gut microbiota.

Genes in order:

LBA1457 (galM), 1-987 (-): galactose-1-epimerase
LBA1458 (galT), 989-2452 (-): galactose-1-phosphate uridylyltransferase
LBA1459 (galK), 2472-3635 (-): galactokinase
LBA1460, 3852-4871 (-): putative mucus binding protein precursor
LBA1461, 5036-5665 (-): signal transduction protein, TetR_N
LBA1462 (lacZ), 5787-7790 (-): CAZyme, GH42
LBA1463 (lacS), 7801-9720 (-): transporter, TC 2.A.2.2.2
LBA1464, 9917-11074 (-): transposase
LBA1465 (lacR), 11427-12434 (-): transcription factor, LacI,DBD-SUPERFAMILY + 0044558
LBA1467 (lacL), 12660-14546 (+): CAZyme, GH2
LBA1468 (lacM), 14530-15480 (+): beta-galactosidase small subunit
LBA1469 (galE), 15562-16554 (+): udp-glucose 4-epimerase